flavanone 3-dioxygenase
Rhea reaction RHEA:18621

Enzyme classification: EC 1.14.11.9, flavanone 3-dioxygenase
Equation: a (2S)-flavan-4-one + 2-oxoglutarate + O2 = a (2R,3R)-dihydroflavonol + succinate + CO2
Left side:
- a (2S)-flavan-4-one [(2S)-flavan-4-one]: CHEBI:140377; formula C15H3O2R9, charge 0; SMILES *c1c(*)c(*)c([C@@H]2CC(=O)c3c(*)c(*)c(*)c(*)c3O2)c(*)c1*
- 2-oxoglutarate [2-oxoglutarate(2−)]: CHEBI:16810; formula C5H4O5, charge -2; SMILES O=C([O-])CCC(=O)C(=O)[O-]
- O2 [dioxygen]: CHEBI:15379; formula O2, charge 0; SMILES O=O
Right side:
- a (2R,3R)-dihydroflavonol [(2R,3R)-dihydroflavonol]: CHEBI:138188; formula C15H3O3R9, charge 0; SMILES *c1c(*)c(*)c([C@H]2Oc3c(*)c(*)c(*)c(*)c3C(=O)[C@@H]2O)c(*)c1*
- succinate [succinate(2−)]: CHEBI:30031; formula C4H4O4, charge -2; SMILES O=C([O-])CCC(=O)[O-]
- CO2 [carbon dioxide]: CHEBI:16526; formula CO2, charge 0; SMILES O=C=O
Reaction SMILES (left to right): *C1=C(*)C(*)=C([C@@H]2CC(=O)C3=C(O2)C(*)=C(*)C(*)=C3*)C(*)=C1*.O=C([O-])CCC(=O)C(=O)[O-].O=O>>*C1=C(*)C(*)=C([C@H]2OC3=C(*)C(*)=C(*)C(*)=C3C(=O)[C@@H]2O)C(*)=C1*.O=C([O-])CCC(=O)[O-].O=C=O
Status: approved, chemically balanced.
Gene Ontology function: GO:0045486 flavanone 3-dioxygenase activity
Cross-references: MetaCyc 1.14.11.9-RXN; KEGG R07329
General form of 2 reaction(s):
- (2S)-naringenin + 2-oxoglutarate + O2 = (2R,3R)-dihydrokaempferol + succinate + CO2 (RHEA:61084)
- (S)-eriodictyol + 2-oxoglutarate + O2 = (2R,3R)-dihydroquercetin + succinate + CO2 (RHEA:61088)

Enzymes curated in Swiss-Prot (22 proteins, 14 organisms):
- Crocosmia x crocosmiiflora (Montbretia) (Crocosmia aurea x Crocosmia pottsii): F3H-2, Flavanone 3-dioxygenase F3H2 (A0A4D6Q4T7; physiological direction left-to-right; experimental; PMID:31004005); F3H-1, Flavanone 3-dioxygenase F3H1 (A0A4D6Q9B0; physiological direction left-to-right; experimental; PMID:31004005)
- Oryza sativa subsp. japonica (Rice): F3H-1, Flavanone 3-dioxygenase 1 (Q7XM21; experimental; PMID:18413994); F3H-3, Flavanone 3-dioxygenase 3 (Q7XR84; experimental; PMID:18413994); F3H-2, Flavanone 3-dioxygenase 2 (Q8W2X5; experimental; PMID:18413994)
- Petroselinum crispum (Parsley) (Petroselinum hortense): FLS, Flavonol synthase/flavanone 3-hydroxylase (Q7XZQ6; experimental; PMID:12782296); FHT, Flavanone 3-dioxygenase (Q7XZQ7; experimental; PMID:12782296)
- Arabidopsis thaliana (Mouse-ear cress): FLS1, Flavonol synthase/flavanone 3-hydroxylase (Q96330; by similarity); F3H, Naringenin,2-oxoglutarate 3-dioxygenase (Q9S818; by similarity)
- Callistephus chinensis (China aster) (Callistemma chinense): FHT, Naringenin,2-oxoglutarate 3-dioxygenase (Q05963; by similarity)
- Citrus unshiu (Satsuma mandarin) (Citrus nobilis var. unshiu): FLS, Flavonol synthase/flavanone 3-hydroxylase (Q9ZWQ9; by similarity)
- Dianthus caryophyllus (Carnation) (Clove pink): FHT, Naringenin,2-oxoglutarate 3-dioxygenase (Q05964; by similarity)
- Eustoma russellianum (Showy prairie gentian) (Eustoma grandiflorum): FLS, Flavonol synthase/flavanone 3-hydroxylase (Q9M547; by similarity)
- Hordeum vulgare (Barley): Naringenin,2-oxoglutarate 3-dioxygenase (P28038; by similarity)
- Malus domestica (Apple) (Pyrus malus): Naringenin,2-oxoglutarate 3-dioxygenase (Q06942; by similarity); FLS, Flavonol synthase/flavanone 3-hydroxylase (Q9XHG2; by similarity)
- Matthiola incana (Common stock) (Cheiranthus incanus): Flavonol synthase/flavanone 3-hydroxylase (O04395; by similarity); FHT, Naringenin,2-oxoglutarate 3-dioxygenase (Q05965; by similarity)
- Petunia hybrida (Petunia): AN3, Naringenin,2-oxoglutarate 3-dioxygenase (Q07353; by similarity); FL, Flavonol synthase/flavanone 3-hydroxylase (Q07512; by similarity)
- Solanum tuberosum (Potato): Flavonol synthase/flavanone 3-hydroxylase (Q41452; by similarity)
- Vitis vinifera (Grape): F3H, Naringenin,2-oxoglutarate 3-dioxygenase (P41090; by similarity)

Literature: PMID:12782296, PMID:18413994
